Pathway: menaquinone biosynthesis
Organism: Leptospira interrogans serogroup Icterohaemorrhagiae serovar copenhageni (strain Fiocruz L1-130)

Class: Quinol/quinone metabolism

Sub-pathway: menaquinol from 1,4-dihydroxy-2-naphthoate
Step 2 of 2: Demethylmenaquinone methyltransferase, gene menG (LIC_20171), UniProt Q75FL1, EC 2.1.1.163
  a 2-demethylmenaquinol + S-adenosyl-L-methionine = a menaquinol + S-adenosyl-L-homocysteine + H(+) [RHEA:42640]
  Function: Methyltransferase required for the conversion of demethylmenaquinol (DMKH2) to menaquinol (MKH2).
  Evidence for the pathway: by sequence model
